FMN biosynthesis in Methanosarcina mazei (strain ATCC BAA-159 / DSM 3647 / Goe1 / Go1 / JCM 11833 / OCM 88) (Methanosarcina frisia)

Class: Cofactor biosynthesis

Sub-pathway: FMN from riboflavin (CTP route)
Step 1 of 1: Riboflavin kinase, gene ribK (MM_1709), UniProt Q8PW87, EC 2.7.1.161
  riboflavin + CTP = CDP + FMN + H(+) [RHEA:25021]
  Cofactors: Mg(2+)
